MNXR116628: reaction in the MetaNetX namespace

Reaction: diphosphate (MNXM11) + a holo-[VibB aryl-carrier protein] (MNXM147011) + H(+) (MNXM1) + AMP (MNXM728294) + a dihydroxyphenyl-5-methyloxazoline-[VibF] (MNXM8547) + H2O (WATER) = L-threonine (MNXM142) + ATP (MNXM3) + a 2,3-dihydroxybenzoyl-[VibB] (MNXM8040) + a VibF non-ribosomal peptide synthetase (MNXM9233)
Mass and charge balanced.
Compounds:
- diphosphate (MNXM11; chebi:33019), HO7P2, charge -3, SMILES [H]OP(=O)([O-])OP(=O)([O-])[O-]
- a holo-[VibB aryl-carrier protein] (MNXM147011; metacycM:holo-VibB), C14H25N3O8PS*2, charge -1, SMILES [*]N[C@@H](COP(=O)([O-])OCC(C)(C)[C@@H](O)C(=O)NCCC(=O)NCCS)C([*])=O
- H(+) (MNXM1; mnx:PROTON), H, charge 1, SMILES [H+]
- AMP (MNXM728294; chebi:456215), C10H12N5O7P, charge -2, SMILES NC1=NC=NC2=C1N=CN2[C@@H]1O[C@H](COP(=O)([O-])[O-])[C@@H](O)[C@H]1O
- a dihydroxyphenyl-5-methyloxazoline-[VibF] (MNXM8547; metacycM:CPD-11949), C25H34N4O12PS*2, charge -1, SMILES [*]N[C@@H](COP(=O)([O-])OCC(C)(C)[C@@H](O)C(=O)NCCC(=O)NCCSC(=O)C1N=C(C2=C(O)C(O)=CC=C2)OC1C)C([*])=O
- H2O (WATER; mnx:WATER), H2O, charge 0, SMILES [H]O[H]
- L-threonine (MNXM142; chebi:57926), C4H9NO3, charge 0, SMILES C[C@@H](O)[C@H]([NH3+])C(=O)[O-]
- ATP (MNXM3; chebi:30616), C10H12N5O13P3, charge -4, SMILES NC1=NC=NC2=C1N=CN2[C@@H]1O[C@H](COP(=O)([O-])OP(=O)([O-])OP(=O)([O-])[O-])[C@@H](O)[C@H]1O
- a 2,3-dihydroxybenzoyl-[VibB] (MNXM8040; metacycM:CPD-11951), C21H29N3O11PS*2, charge -1, SMILES [*]N[C@@H](COP(=O)([O-])OCC(C)(C)[C@@H](O)C(=O)NCCC(=O)NCCSC(=O)C1=C(O)C(O)=CC=C1)C([*])=O
- a VibF non-ribosomal peptide synthetase (MNXM9233; metacycM:VibF), C14H25N3O8PS*2, charge -1, SMILES [*]N[C@@H](COP(=O)([O-])OCC(C)(C)[C@@H](O)C(=O)NCCC(=O)NCCS)C([*])=O
EC numbers: 6.3.2

The same reaction in each source database:
- MetaCyc RXN-10989: a 2,3-dihydroxybenzoyl-[VibB] + L-threonine + a VibF non-ribosomal peptide synthetase + ATP => a dihydroxyphenyl-5-methyloxazoline-[VibF] + a holo-[VibB aryl-carrier protein] + H2O + AMP + diphosphate + H+
